Curated chemical-gene interactions, Comparative Toxicogenomics Database
Organism: Rattus norvegicus

The compound results in increased expression of mRNA:
- Atp2b1, Cyp24a1 (PMID 10927029)

The compound results in decreased expression of protein:
- Ifng (PMID 15781040)

The compound results in increased expression of protein:
- Il10 (PMID 15781040)

Interactions in context:
- the compound inhibits the reaction [Pilocarpine results in increased expression of BDNF mRNA] (PMID 15781040)
- the compound promotes the reaction [Pilocarpine results in increased expression of BDNF mRNA] (PMID 15781040)
- the compound inhibits the reaction [Pilocarpine results in decreased expression of IFNG protein] (PMID 15781040)
- the compound inhibits the reaction [Pilocarpine results in decreased expression of IL10 protein] (PMID 15781040)

Compound: 1 alpha,24-dihydroxyvitamin D3 (MeSH C023850)
